microRNA: hsa-miR-6810-3p
Species: Homo sapiens
Database: miRTarBase
Content: experimentally tested microRNA to target interactions; genes are those of the organism named

Weak evidence from HITS-CLIP, PMID 19536157 (23):
FADS1, COL14A1, SCN7A, RCC2, HS3ST1, TOM1, LRSAM1, MRO, SLC39A13, CLDN10, CFAP73, UBD, ROBO4, TMEM184A, GPR26, IREB2, APOL6, TSKU, TBL3, OR1L8, NELL2, CCNQ, CAPNS1

Weak evidence from HITS-CLIP, PMID 21572407 (1):
- NACC2 (NACC family member 2)

Weak evidence from HITS-CLIP, PMID 23313552 (4):
BTG1 C20orf144 NAIF1 WAC

Weak evidence from HITS-CLIP, PMID 23824327 (26):
- APBB3 (amyloid beta precursor protein binding family B member 3)
- C2orf15 (chromosome 2 open reading frame 15)
- CALCOCO2 (calcium binding and coiled-coil domain 2)
- CCDC171 (coiled-coil domain containing 171)
- CDKN3 (cyclin dependent kinase inhibitor 3)
- CPE (carboxypeptidase E)
- DNASE1L3 (deoxyribonuclease 1L3)
- ERBB3 (erb-b2 receptor tyrosine kinase 3)
- FCHSD1 (FCH and double SH3 domains 1)
- HIP1 (huntingtin interacting protein 1)
- MYLK3 (myosin light chain kinase 3)
- NODAL (nodal growth differentiation factor)
- PRICKLE1 (prickle planar cell polarity protein 1)
- RAB40B (RAB40B, member RAS oncogene family)
- RPL18A (ribosomal protein L18a)
- SERPINH1 (serpin family H member 1)
- SGTB (small glutamine rich tetratricopeptide repeat co-chaperone beta)
- SMCR8 (SMCR8-C9orf72 complex subunit)
- SPIRE2 (spire type actin nucleation factor 2)
- TBX2 (T-box transcription factor 2)
- THAP1 (THAP domain containing 1)
- TMEM109 (transmembrane protein 109)
- TMEM151B (transmembrane protein 151B)
- UBXN7 (UBX domain protein 7)
- XKR4 (XK related 4)
- YIPF6 (Yip1 domain family member 6)

Weak evidence from HITS-CLIP, PMID 24906430 (2):
PPIC, REXO2

Weak evidence from HITS-CLIP, PMID 28735896 (3):
- KREMEN1 (kringle containing transmembrane protein 1)
- NKX6-3 (NK6 homeobox 3)
- XPC (XPC complex subunit, DNA damage recognition and repair factor)

Weak evidence from PAR-CLIP, PMID 20371350 (5):
AAK1 ABI2 MAN2A2 NFIX ZNF487

Weak evidence from PAR-CLIP, PMID 21572407 (1):
STOX2

Weak evidence from PAR-CLIP, PMID 22012620 (7):
KCNJ12, OSBPL5, SCN1B, OPRL1, SPTLC2, IL17REL, OLAH

Weak evidence from PAR-CLIP, PMID 22291592 (1):
TMEM81

Weak evidence from PAR-CLIP, PMID 23446348 (5):
MIER3 ZNF268 GIGYF1 NFIB STX17

Weak evidence from PAR-CLIP, PMID 23592263 (3):
HSPA8 PSMD11 TNFSF9

Weak evidence from PAR-CLIP, PMID 26701625 (6):
DOHH, MAZ, MEX3D, SEC14L4, STK11, TRIM41

Weak evidence from PAR-CLIP, PMID 27292025 (1):
PFKL
